PSD2 (Homo sapiens): relations recorded in Comparative Toxicogenomics Database

PSD2 is affected by 17beta-estradiol [PMID 31614463]; benzo[a]pyrene [PMID 27901495]; benzo[e]pyrene [PMID 30157460]; bis(2-ethylhexyl) phthalate [PMID 31163220]; bisphenol A [PMID 31601247]; ethylparaben [PMID 37690743]; methapyrilene [PMID 30157460]; phenobarbital [PMID 19084549]; vorinostat [PMID 27188386].